Organism: Staphylococcus aureus (strain MRSA252)

Sub-pathway: L-glutamate 5-semialdehyde from L-ornithine
Step 1 of 1: Ornithine aminotransferase 1, gene rocD1 (SAR0186), UniProt Q6GKC1, EC 2.6.1.13
  a 2-oxocarboxylate + L-ornithine = L-glutamate 5-semialdehyde + an L-alpha-amino acid [RHEA:13877]
  Cofactors: pyridoxal 5'-phosphate
  Location: Cytoplasm
  Evidence for the pathway: by sequence model
Step 1 of 1: Ornithine aminotransferase 2, gene rocD2 (SAR0919), UniProt Q6GID1, EC 2.6.1.13
  a 2-oxocarboxylate + L-ornithine = L-glutamate 5-semialdehyde + an L-alpha-amino acid [RHEA:13877]
  Cofactors: pyridoxal 5'-phosphate
  Location: Cytoplasm
  Function: Catalyzes the interconversion of ornithine to glutamate semialdehyde.
  Evidence for the pathway: by sequence model

Sub-pathway: L-proline from L-glutamate 5-semialdehyde
Step 1 of 1: Pyrroline-5-carboxylate reductase, gene proC (SAR1579), UniProt Q6GGJ5, EC 1.5.1.2
  L-proline + NADP(+) = (S)-1-pyrroline-5-carboxylate + NADPH + 2 H(+) [RHEA:14109]
  L-proline + NAD(+) = (S)-1-pyrroline-5-carboxylate + NADH + 2 H(+) [RHEA:14105]
  Location: Cytoplasm
  Evidence for the pathway: by sequence model

Pathway: L-proline biosynthesis (amino-acid biosynthesis) in Staphylococcus aureus (strain MRSA252).
